Source: MetaCyc pathway diagram

Processes:
1. gallate + UDP-α-D-glucose => UDP + 1-O-galloyl-β-D-glucose
   catalysed by: gallate-1-β-glucosyltransferase; gallate 1-β-glucosyltransferase
2. 2 1-O-galloyl-β-D-glucose => D-glucopyranose + 1-O,6-O-digalloyl-β-D-glucose
   catalysed by: β-glucogallin O-galloyltransferase (inhibited by 2-mercaptoethanol, dithioerythritol)
3. 1-O,6-O-digalloyl-β-D-glucose + 1-O-galloyl-β-D-glucose => 1,2,6-trikis-O-galloyl-β-D-glucose + D-glucopyranose
   catalysed by: β-glucogallin dikisgalloylglucose O-galloyltransferase (needs or is activated by 1,2,3,4,6-pentagalloylglucose)
4. 2 1-O,6-O-digalloyl-β-D-glucose => 1,2,6-trikis-O-galloyl-β-D-glucose + 6-O-galloylglucose
   catalysed by: l,6-di-O-galloylglucose: 1,6-di-O-galloylglucose 2-O-galloyltransferase (inhibited by 1,2,3,4,6-pentagalloylglucose)
5. 1-O-galloyl-β-D-glucose + 1,2,6-trikis-O-galloyl-β-D-glucose => 1,2,3,6-tetrakis-O-galloyl-β-D-glucose + D-glucopyranose
   catalysed by: β-glucogallin trikisgalloylglucose O-galloyltransferase
6. 1-O-galloyl-β-D-glucose + 1,2,3,6-tetrakis-O-galloyl-β-D-glucose => D-glucopyranose + 1,2,3,4,6-pentagalloylglucose
   catalysed by: β-glucogallin tetrakisgalloylglucose O-galloyltransferase
7. 1,2,3,4,6-pentagalloylglucose + 1-O-galloyl-β-D-glucose => D-glucopyranose + 3-O-digalloyl-1,2,4,6-tetra-O-β-D-galloylglucose
   catalysed by: β-glucogallin: 1,2,3,4,6-pentagalloyl-β-D-glucose (3-O-digalloyl)-galloyltransferase
8. 3-O-digalloyl-1,2,4,6-tetra-O-β-D-galloylglucose + 1-O-galloyl-β-D-glucose => D-glucopyranose + 3-O-trigalloyl-1,2,4,6-tetra-O-β-D-galloylglucose
   catalysed by: β-glucogallin: hexagalloylglucose 3-O-galloyltransferase; β-glucogallin: 3-O-digalloyl-1,2,4,6-tetra-O-galloylglucose 3-O-galloyltransferase
9. 1-O-galloyl-β-D-glucose + 1,2,3,4,6-pentagalloylglucose => D-glucopyranose + 4-O-digalloyl-1,2,3,6-tetra-O-β-D-galloylglucose
   catalysed by: β-glucogallin: 1,2,3,4,6-pentagalloyl-β-D-glucose (2,4-O-digalloyl)-galloyltransferase
10. 4-O-digalloyl-1,2,3,6-tetra-O-β-D-galloylglucose + 1-O-galloyl-β-D-glucose => D-glucopyranose + 2,4-O-digalloyl-1,3,6-tri-O-β-D-galloylglucose
   catalysed by: β-glucogallin: 1,2,3,4,6-pentagalloyl-β-D-glucose (2,4-O-digalloyl)-galloyltransferase
11. 1,2,3,4,6-pentagalloylglucose + 1-O-galloyl-β-D-glucose => 2-O-digalloyl-1,3,4,6-tetra-O-β-D-galloylglucose + D-glucopyranose
12. 2-O-digalloyl-1,3,4,6-tetra-O-β-D-galloylglucose + 1-O-galloyl-β-D-glucose => 2,3-O-digalloyl-1,4,6-tri-O-β-D-galloylglucose + D-glucopyranose
   catalysed by: β-glucogallin: 3-O-trigalloyl-1,2,4,6-tetra-O-galloylglucose O-galloyltransferase
13. 1-O-galloyl-β-D-glucose + 2-O-digalloyl-1,3,4,6-tetra-O-β-D-galloylglucose => 2,4-O-digalloyl-1,3,6-tri-O-β-D-galloylglucose + D-glucopyranose
   catalysed by: β-glucogallin: 3-O-trigalloyl-1,2,4,6-tetra-O-galloylglucose O-galloyltransferase
14. 2 1,2,3,4,6-pentagalloylglucose + O2 => 2 H2O + 2 tellimagrandin II
   catalysed by: pentagalloylglucose: O2 oxidoreductase (inhibited by glutathione, azide, 2-mercaptoethanol, hydrogen peroxide, N2)
15. 4 tellimagrandin II + O2 => 2 cornusiin E + 2 H2O
   catalysed by: tellimagrandin II: O2 oxidoreductase (inhibited by hydrogen peroxide, hydrogen cyanide, glutathione, N2, 2-mercaptoethanol, hydroxylamine, CTAB, deferoxamine mesylate)

The pathway described above is: superpathway of hydrolyzable tannin biosynthesis

Identifier: PWY-5478
